Organism: Homo sapiens
Source: scConnect, family

Members (3):
- RXRA, RXRB, RXRG

Category: 2B. Retinoid X receptors